Organism: Homo sapiens

Components:
- SPAG1 (Sperm-associated antigen 1, UniProt Q07617)
- DNAAF2 (Protein kintoun, UniProt Q9NVR5)
- RUVBL2 (RuvB-like 2, UniProt Q9Y230), 6 copies
- RUVBL1 (RuvB-like 1, UniProt Q9Y265), 6 copies

EC: 3.6.4.12
Rhea reactions: RHEA:13065
Evidence: biological system reconstruction evidence based on inference from background scientific knowledge used in manual assertion (ECO:0005547)
References: PMID 29844425

Complex: R2SD co-chaperone complex
Complex Portal accession: CPX-6152
Also called: R2TP-like complex

Putative co-chaperone required for the assembly of macromolecular complexes.

Properties: Consists of a single hexameric ring of RUVBL1-RUVBL2 dimers in which its ATPase face is decorated with the RBD domain of SPAG1.

Gene Ontology: ATP binding (GO:0005524); ATPase activity (GO:0016887); chaperone complex (GO:0101031); protein folding chaperone (GO:0044183); protein stabilization (GO:0050821)